MNXR102279: Cytochrome P450 2C9

Reaction: alpha-pinene (MNXM1364660) + H(+) (MNXM1) + O2 (MNXM735438) + NADPH (MNXM738702) = alpha-Pinene-oxide (MNXM2972) + NADP(+) (MNXM5) + H2O (WATER)
Mass and charge balanced.
Compounds:
- alpha-pinene (MNXM1364660; chebi:36740), C10H16, charge 0, SMILES CC1=CCC2CC1C2(C)C
- H(+) (MNXM1; mnx:PROTON), H, charge 1, SMILES [H+]
- O2 (MNXM735438; chebi:15379), O2, charge 0, SMILES O=O
- NADPH (MNXM738702; chebi:57783), C21H26N7O17P3, charge -4, SMILES NC(=O)C1=CN([C@@H]2O[C@H](COP(=O)([O-])OP(=O)([O-])OC[C@H]3O[C@@H](N4C=NC5=C4N=CN=C5N)[C@H](OP(=O)([O-])[O-])[C@@H]3O)[C@@H](O)[C@H]2O)C=CC1
- alpha-Pinene-oxide (MNXM2972; keggC:C02759), C10H16O, charge 0, SMILES CC12OC1C[C@@H]1C[C@H]2C1(C)C
- NADP(+) (MNXM5; chebi:58349), C21H25N7O17P3, charge -3, SMILES NC(=O)C1=CC=C[N+]([C@@H]2O[C@H](COP(=O)([O-])OP(=O)([O-])OC[C@H]3O[C@@H](N4C=NC5=C4N=CN=C5N)[C@H](OP(=O)([O-])[O-])[C@@H]3O)[C@@H](O)[C@H]2O)=C1
- H2O (WATER; mnx:WATER), H2O, charge 0, SMILES [H]O[H]

The same reaction in each source database:
- BiGG P4502C94 (Cytochrome P450 2C9): H2O H2O + Nicotinamide adenine dinucleotide phosphate + Alpha-Pinene-oxide = H+ + Nicotinamide adenine dinucleotide phosphate - reduced + O2 O2 + (+)-alpha-Pinene
